Pathway: 2-deoxy-D-ribose 1-phosphate degradation
Organism: Helicobacter pylori (strain Shi470)

Class: Carbohydrate degradation

Sub-pathway: D-glyceraldehyde 3-phosphate and acetaldehyde from 2-deoxy-alpha-D-ribose 1-phosphate
Step 1 of 2: Phosphopentomutase, gene deoB (HPSH_06110), UniProt B2UUU2, EC 5.4.2.7
  2-deoxy-alpha-D-ribose 1-phosphate = 2-deoxy-D-ribose 5-phosphate [RHEA:27658]
  alpha-D-ribose 1-phosphate = D-ribose 5-phosphate [RHEA:18793]
  Cofactors: Mn(2+)
  Location: Cytoplasm
  Evidence for the pathway: by sequence model
